MNXR167582: reaction in the MetaNetX namespace

Reaction: octanedioyl-CoA (MNXM1101921) + acetyl-CoA (MNXM1104266) = 3-oxodecanedioyl-CoA (MNXM146105) + CoA (MNXM727276)
Mass and charge balanced.

The same reaction in each source database:
- Rhea 39099: 3-oxodecanedioyl-CoA + CoA = octanedioyl-CoA + acetyl-CoA
